phytol degradation
Source: HumanCyc, through Pathway Commons. Organism: Homo sapiens.
These relations were computed from reaction records, so a cited paper may support only one of the underlying steps.

Binary relations derived from the pathway's reactions:
- 2E-Phytenic acid is used to produce adenosine 5'-monophosphate(2-) [PMID 15866875].
- coenzyme A(4-) is used to produce adenosine 5'-monophosphate(2-) [PMID 3705620, 5862532, 7061490, 7061494, 10198260, 10434065 and 28 more].
- ALDH3A2 controls production of 2E-Phytenic acid [PMID 15110319, 15866875].
- PECR controls production of phytanoyl-CoA [PMID 10811639, 15866875, 16546181, 20558530, 21683154].
- 2E-Phytenic acid reacts with coenzyme A(4-) [PMID 15866875].

Genes (2): ALDH3A2, PECR
Small molecules (4): 2E-Phytenic acid; adenosine 5'-monophosphate(2-); coenzyme A(4-); phytanoyl-CoA